Organism: Homo sapiens
Source: UniProt keyword, keyword

Members (7):
1. CEP290, IQCB1, NPHP1, NPHP4, SDCCAG8, TRAF3IP1, WDR19

Category: Senior-Loken syndrome